1,1,1-Trichloroethane (an/aerobic) degradation pathway (EAWAG Biocatalysis/Biodegradation Database)

1,1,1-Trichloroethane (TCA) is a synthetic organic solvent widely used in industrial processes and is a major environmental pollutant commonly found in soil, groundwater, and the atmosphere. TCA is present in at least 696 of the 1430 National Priorities List sites identified by the U.S. Environmental Protection Agency (EPA). Because of TCA’s adverse effects on human health, the EPA has set a maximum contaminant level of 200 ppb in drinking water. TCA is also listed as an ozone-depleting substance by the United Nations Environment Programme. Even when released into soil or leached into groundwater, the primary environmental fate of TCA is volatilization to the atmosphere, where it interacts with ozone and contributes to the erosion of the ozone layer.
TCA can be reductively dechlorinated under anaerobic conditions to 1,1,-dichloroethane (DCA) by Desulfobacterium autotrophicum (C. Egli, R. Scholtz, A. M. Cook, & T. Leisinger (1987) FEMS Microbiol. Lett. 43:257-261.) and a Clostridium sp. (Galli and McCarty, 1989). Reductive dechlorination of TCA to DCA and chloroethane (CA) has been documented in methanogenic consortia (J. H. de Best, A. Hage, H. J. Doddema, D. B. Janssen, & W. Harder (1999) Appl. Environ. Microbiol. 51:277-283.) and a putative Dehalobacter sp. (designated strain TCA1) (Sun et al., 2002). Chen et al. (1999) reported the complete dehalogenation of TCA, DCA, and CA to ethane by an anaerobic consortium in sewage sludge, but ethane was a minor product in all cases (< 5%, < 3%, and < 1% of the initial substrate degraded to ethane, respectively). The enzymes that catalyze the reductive dehalogenation of TCA have not been identified.
TCA can be aerobically transformed to 2,2,2-trichloroethanol by the methanotroph Methylosinus trichosporium OB3b expressing a soluble methane monooxygenase (Oldenhuis et al., 1989), and by ethane-utilizing Mycobacterium spp. isolated from soil (Yagi et al., 1999). Further study revealed that one of the Mycobacterium strains produced trichloroacetic acid and dichloroacetic acid as minor products (12.7% and 1.2%, respectively, vs. 85.5% of TCA converted to 2,2,2-trichloroethanol) during the aerobic transformation of TCA (Hashimoto et al., 2002). Oldenhuis et al (1989) found that M. trichosporium expressing soluble methane monooxygenase completely dechlorinated DCA, but degradation intermediates were not identified. Kim et al. (2000) observed partial dechlorination of DCA (~37% of initial solvent) by an aerobic butane-grown mixed culture. In Nitrosomonas europea, an ammonia monooxygenase catalyzed the oxidation of CA to acetaldehyde, with 2-Chloroethanol produced as a minor product (1-2% 2-chloroethanol vs. 98% acetaldehyde) (Rasche et al., 1990).

Reactions in order from the starting compound:
1. 1,1,1-trichloroethane reductive dehalogenase (EC 1.97.1.-): 1,1,1-Trichloroethane + 2H+ + 2e- => 1,1-Dichloroethane + HCl; rule bt0029: organoHalide to RH; reference: Egli, C., Scholtz, R., Cook, A. M., & Leisinger, T. (1987). FEMS Microbiol. Lett., 43, 257-261.
2. soluble methane monooxygenase (EC 1.14.13.25): 1,1,1-Trichloroethane + NADH + H+ + O2 => Trichloroethanol + NAD+ + H2O; rule bt0332: aliphatic Methyl [H0] to primary Alcohol; reference: Oldenhuis R, Vink RL, Janssen DB, Witholt B. Appl Environ Microbiol (1989) 55(11): 2819-26.
3. 1,1-dichloroethane reductive dehalogenase (EC 1.97.1.-): 1,1-Dichloroethane + 2H+ + 2e- => Chloroethane + HCl; rule bt0029: organoHalide to RH; reference: de Best, J. H., Hage, A., Doddema, H. J., Janssen, D. B., & Harder, W. (1999). Appl. Environ. Microbiol, 51, 277-283.
4. ammonia monooxygenase (EC 1.14.99.39): Chloroethane + O2 + 2H+ + 2e- => Acetaldehyde + H2O + H+ + Cl-; via [1-Chloroethanol]; reference: Rasche ME, Hicks RE, Hyman MR, Arp DJ. J Bacteriol (1990) 172(9): 5368-73.
Shares reactions with the pathways: Trichloroethylene.

Text map:
              1,1,1-Trichloroethane                    1,1,1-Trichloroethane
               Anaerobic consortia                Methylosinus trichosporium OB3b
           Dehalobacter sp. strain TCA1                  Mycobacterium spp.
                        |                                        |
                        | 1,1,1-trichloroethane                  | soluble methane
                        | reductive dehalogenase                 | monooxygenase
                        |                                        |
                        v                                        v
               1,1-Dichloroethane                      2,2,2-Trichloroethanol
                        |                                        |
                        | 1,1-dichloroethane                     |
                        | reductive dehalogenase                 |
                        |                                        |
                        v                                        v
                   Chloroethane                                to the
                        |                                Trichloroethylene
                        | ammonia                             Pathway
                        | monooxygenase
                        |
                        v
                [1-Chloroethanol]
                        |
                        |
                        |
                        |
                        v
                   Acetaldehyde
                        |
                        |
                        |
                        |
                        v
                  Intermediary
                   Metabolism
                     (KEGG)